Organism: Bifidobacterium longum (strain NCC 2705)

Sub-pathway: D-glyceraldehyde 3-phosphate and glycerone phosphate from D-glucose
Step 2 of 4: Glucose-6-phosphate isomerase, gene pgi (BL0279), UniProt Q8G7I6, EC 5.3.1.9
  alpha-D-glucose 6-phosphate = beta-D-fructose 6-phosphate [RHEA:11816]
  Location: Cytoplasm
  Function: Catalyzes the reversible isomerization of glucose-6-phosphate to fructose-6-phosphate.
  Evidence for the pathway: by sequence model

Sub-pathway: D-glyceraldehyde 3-phosphate from glycerone phosphate
Step 1 of 1: Triosephosphate isomerase, gene tpiA (BL0708), UniProt Q8G6D5, EC 5.3.1.1
  D-glyceraldehyde 3-phosphate = dihydroxyacetone phosphate [RHEA:18585]
  Location: Cytoplasm
  Evidence for the pathway: by sequence model

Sub-pathway: pyruvate from D-glyceraldehyde 3-phosphate
Step 2 of 5: Phosphoglycerate kinase, gene pgk (BL0707), UniProt Q8G6D6, EC 2.7.2.3
  (2R)-3-phosphoglycerate + ATP = (2R)-3-phospho-glyceroyl phosphate + ADP [RHEA:14801]
  Location: Cytoplasm
  Evidence for the pathway: by sequence model
Step 3 of 5: 2,3-bisphosphoglycerate-dependent phosphoglycerate mutase, gene gpmA (BL1656), UniProt P59159, EC 5.4.2.11
  (2R)-2-phosphoglycerate = (2R)-3-phosphoglycerate [RHEA:15901]
  Function: Catalyzes the interconversion of 2-phosphoglycerate and 3-phosphoglycerate.
  Evidence for the pathway: by sequence model
Step 4 of 5: Enolase, gene eno (BL1022), UniProt Q8G5I9, EC 4.2.1.11
  (2R)-2-phosphoglycerate = phosphoenolpyruvate + H2O [RHEA:10164]
  Cofactors: Mg(2+)
  Location: Cytoplasm. Secreted. Cell surface
  Evidence for the pathway: by sequence model

Pathway: glycolysis (carbohydrate degradation) in Bifidobacterium longum (strain NCC 2705).
